# UBTF (upstream binding transcription factor)

Organism: Homo sapiens
Source: TRRUST v2
Content: regulatory links found by sentence-based text mining and checked by hand

Targets, direction not stated (1):
- TAF1B (TATA-box binding protein associated factor, RNA polymerase I subunit B): PMID 10082553
